PAH (Homo sapiens): relations recorded in HumanCyc
The pairs below are inferred automatically from reactions and complexes. Any citations are for those, not for the pair itself.

PAH catalyses a step that follows the step catalysed by KYAT1 [PMID 3298976, 7883047]; QDPR [PMID 3033643, 3298976, 8262916, 8889590, 9450897, 9642259 and 2 more]; SLC3A2 [PMID 200, 3298976, 9450897, 10574970, 10727395, 11546643 and 3 more]; SLC7A5 [PMID 3298976].
PAH catalyses a step that precedes the step catalysed by PCBD1 [PMID 3298976, 7744010, 8352282, 8444860, 8889590, 9450897 and 2 more]; PCBD2 [PMID 3298976, 11980910]; TAT [PMID 3298976, 6128088, 7999802, 8889590, 9642259, 16602095 and 2 more]; TH [PMID 2575455, 3298976, 6127111, 8101641, 8889590, 9642259 and 2 more]; TYR [PMID 3298976, 5294951, 6814365, 9450897, 10727395]; YARS1 [PMID 3298976, 8889590, 9642259, 14671330, 16429158]; YARS2 [PMID 3298976].